SEED subsystem: CBSS-196164.1.peg.461

Functional roles, each with the reactions it catalyses.

Glutamate-1-semialdehyde aminotransferase (EC 5.4.3.8)
  rxn01629: 5-Aminolevulinate <=> L-Glutamate1-semialdehyde

Class: Clustering-based subsystems > Cytochrome biogenesis